Complex: HAS2 hyaluronan biosynthesis complex
Organism: Homo sapiens
Complex Portal accession: CPX-8467
Also called: HAS2-HAS2 enzyme complex; HAS complex

Glycosyltransferase required for the elongation of hyaluronan, a glycosaminoglycan present in the pericellular and extracellular matrix. Has enzyme complex catalyze the alternating transfer of UDP-alpha-D-glucuronate(3-) (CHEBI:58052) in beta 1-3 linkage to N-acetylglucosamine and UDP-N-acetyl-alpha-D-glucosamine(2-) (CHEBI:57705) in beta 1-4 linkage to glucuronic acid. The combination of HAS enzymes and the cellular environment have specific effects on Hyaluronan biosynthesis.

Properties: The domain for HAS homo- and heteromeric formation is located close to the N-terminal part of the enzymes but there is at least one other binding domain between the HAS polypeptides that resides outside of the N-terminal region, closer to the C-terminal.

Gene Ontology: hyaluronan synthase activity (GO:0050501); hyaluronan biosynthetic process (GO:0030213); Golgi apparatus (GO:0005794); plasma membrane (GO:0005886); UDP-N-acetylglucosamine transferase complex (GO:0043541)

Components:
- HAS2 (Hyaluronan synthase 2, UniProt Q92819)

EC: 2.4.1.212
Rhea reactions: RHEA:12528, RHEA:20465
Evidence: physical interaction evidence used in manual assertion (ECO:0000353); intact:EBI-16629124
References: PMID 20507985, PMID 25795779, PMID 26474840